Reaction: 1-methylpyrrolinium + NH4(+) + H2O2 = N-methylputrescine + O2
Mass and charge balanced.
Compounds:
- 1-methylpyrrolinium (MNXM1615; chebi:27435), C5H10N, charge 1, SMILES C[N+]1=CCCC1
- NH4(+) (MNXM729302; chebi:28938), H4N, charge 1, SMILES [H][N+]([H])([H])[H]
- H2O2 (MNXM732620; chebi:16240), H2O2, charge 0, SMILES [H]OO[H]
- N-methylputrescine (MNXM2704; chebi:58039), C5H16N2, charge 2, SMILES C[NH2+]CCCC[NH3+]
- O2 (MNXM735438; chebi:15379), O2, charge 0, SMILES O=O

The same reaction in each source database:
- BiGG: Hydrogen peroxide + Ammonium + 1-Methylpyrrolinium = O2 O2 + N-Methylputrescine
- KEGG: N-Methylputrescine + Oxygen + H+ <=> 1-Methylpyrrolinium + Hydrogen peroxide + Ammonia
- ModelSEED: O2 + N-Methylputrescine = NH3 + H2O2 + 1-Methylpyrrolinium
- VMH: O2 + N-methylputrescinium(2+) => Hydrogen peroxide + Ammonium + 1-methylpyrrolinium

Names: N-Methylputrescine:oxygen oxidoreductase (deaminating); primary-amine oxidase; Amine:oxygen oxidoreductase (deaminating) (copper-containing); R04027
EC numbers: 1.4.3.21 (primary-amine oxidase); 1.4.3.6 (Transferred entry: 1.4.3.21 and 1.4.3.22)
Source identifiers: BiGG NMPTRCOX, KEGG R04027, ModelSEED rxn02828, VMH NMPTRCOX
MetaNetX MNXR101975
